Quinol and Quinone Biosynthesis

ModelSEED biochemistry holds 157 reactions in this class.

Broader classes: Cofactor, Prosthetic Group, Electron Carrier, and Vitamin Biosynthesis

Narrower classes: 1,4-Dihydroxy-2-Naphthoate Biosynthesis; 1,4-dihydroxy-6-naphthoate biosynthesis; Demethylmenaquinol Biosynthesis; Demethylmenaquinol-6 Biosynthesis; Demethylmenaquinol-8 Biosynthesis; Menaquinol Biosynthesis; Phylloquinol Biosynthesis; Phytyl Diphosphate Biosynthesis; Plastoquinol Biosynthesis; Rhodoquinone Biosynthesis; Ubiquinol Biosynthesis

Pathways whose reactions all fall in this class (71):
- β-dihydromenaquinone-9 biosynthesis (2 reactions)
- ω-sulfo-II-dihydromenaquinone-9 biosynthesis (2 reactions)
- 1,4-dihydroxy-6-naphthoate biosynthesis I (7 reactions)
- 1,4-dihydroxy-6-naphthoate biosynthesis II (7 reactions)
- 2-carboxy-1,4-naphthoquinol biosynthesis (8 reactions)
- 4-hydroxybenzoate biosynthesis II (bacteria) (1 reactions)
- 4-hydroxyphenylpyruvate biosynthesis (1 reactions)
- 8-methylmenaquinone biosynthesis (1 reactions)
- all trans undecaprenyl diphosphate biosynthesis (1 reactions)
- all-trans-decaprenyl diphosphate biosynthesis (2 reactions)
- demethylmenaquinol-4 biosynthesis (1 reactions)
- demethylmenaquinol-6 biosynthesis I (1 reactions)
- demethylmenaquinol-6 biosynthesis II (1 reactions)
- demethylmenaquinol-8 biosynthesis I (1 reactions)
- demethylmenaquinol-8 biosynthesis II (1 reactions)
- demethylmenaquinol-9 biosynthesis (1 reactions)
- dodecaprenyl diphosphate biosynthesis (1 reactions)
- geranyl diphosphate biosynthesis (1 reactions)
- geranylgeranyl diphosphate biosynthesis (1 reactions)
- heptaprenyl diphosphate biosynthesis (1 reactions)
- hexaprenyl diphosphate biosynthesis (1 reactions)
- menaquinol-10 biosynthesis (2 reactions)
- menaquinol-11 biosynthesis (2 reactions)
- menaquinol-12 biosynthesis (2 reactions)
- menaquinol-13 biosynthesis (2 reactions)
- menaquinol-4 biosynthesis I (1 reactions)
- menaquinol-4 biosynthesis II (3 reactions)
- menaquinol-6 biosynthesis (1 reactions)
- menaquinol-7 biosynthesis (3 reactions)
- menaquinol-8 biosynthesis (1 reactions)
- menaquinol-9 biosynthesis (1 reactions)
- nonaprenyl diphosphate biosynthesis I (1 reactions)
- phylloquinol biosynthesis (5 reactions)
- phytyl diphosphate biosynthesis (3 reactions)
- plastoquinol-9 biosynthesis I (3 reactions)
- plastoquinol-9 biosynthesis II (6 reactions)
- rhodoquinone-10 biosynthesis (1 reactions)
- rhodoquinone-9 biosynthesis (1 reactions)
- superpathway of demethylmenaquinol-6 biosynthesis I (10 reactions)
- superpathway of demethylmenaquinol-6 biosynthesis II (9 reactions)
- superpathway of demethylmenaquinol-8 biosynthesis I (9 reactions)
- superpathway of demethylmenaquinol-9 biosynthesis (10 reactions)
- superpathway of menaquinol-10 biosynthesis (12 reactions)
- superpathway of menaquinol-11 biosynthesis (11 reactions)
- superpathway of menaquinol-12 biosynthesis (11 reactions)
- superpathway of menaquinol-13 biosynthesis (11 reactions)
- superpathway of menaquinol-6 biosynthesis I (11 reactions)
- superpathway of menaquinol-7 biosynthesis (12 reactions)
- superpathway of menaquinol-8 biosynthesis I (10 reactions)
- superpathway of menaquinol-8 biosynthesis II (9 reactions)
- superpathway of menaquinol-8 biosynthesis III (9 reactions)
- superpathway of menaquinol-9 biosynthesis (11 reactions)
- superpathway of phylloquinol biosynthesis (17 reactions)
- superpathway of plastoquinol biosynthesis (5 reactions)
- superpathway of ubiquinol-6 biosynthesis (eukaryotic) (18 reactions)
- superpathway of ubiquinol-8 biosynthesis (prokaryotic) (12 reactions)
- trans, trans-farnesyl diphosphate biosynthesis (3 reactions)
- tridecaprenyl diphosphate biosynthesis (1 reactions)
- ubiquinol-10 biosynthesis (eukaryotic) (10 reactions)
- ubiquinol-10 biosynthesis (prokaryotic) (8 reactions)
- ubiquinol-6 biosynthesis from 4-aminobenzoate (yeast) (11 reactions)
- ubiquinol-6 biosynthesis from 4-hydroxybenzoate (eukaryotic) (10 reactions)
- ubiquinol-6 bypass biosynthesis (eukaryotic) (15 reactions)
- ubiquinol-7 biosynthesis (eukaryotic) (9 reactions)
- ubiquinol-7 biosynthesis (prokaryotic) (9 reactions)
- ubiquinol-8 biosynthesis (eukaryotic) (9 reactions)
- ubiquinol-8 biosynthesis (prokaryotic) (8 reactions)
- ubiquinol-9 biosynthesis (eukaryotic) (10 reactions)
- ubiquinol-9 biosynthesis (prokaryotic) (10 reactions)
- vitamin E biosynthesis (tocopherols) (8 reactions)
- vitamin E biosynthesis (tocotrienols) (6 reactions)